PRO transport in Acinetobacter baumannii AYE
Subsystem of iCN718, a genome-scale metabolic model of Acinetobacter baumannii AYE. It holds 3 reactions and 4 genes.

- Sodium [extracellular space] + L-Proline [extracellular space] → Sodium [cytosol] + L-Proline [cytosol]. Na+/Proline-L symporter, encoded by ABAYE_RS10745.
- H+ [extracellular space] + L-Proline [extracellular space] → H+ [cytosol] + L-Proline [cytosol]. L proline reversible transport via proton symport, encoded by ABAYE_RS07070 or ABAYE_RS14135.
- ATP C10H12N5O13P3 [cytosol] + H2O [cytosol] + L-Proline [extracellular space] → ADP C10H12N5O10P2 [cytosol] + H+ [cytosol] + Phosphate [cytosol] + L-Proline [cytosol]. L-proline transport via ABC system, encoded by ABAYE_RS15395.